One subsystem of Recon3D, a genome-scale metabolic model of Homo sapiens, version 3.01: 1972 reactions and 40 genes (part 3 of 5).

reaction | equation | compartment | EC | gene rule | PMID
HMR_0690 | Fatty-Acid-Ld-Ps-Pool → 0.0043 Adrenic Acid + 0.2005 Arachidonate + 0.0005 Arachidic Acid + 0.0329 Docosapentaenoic Acid + 0.0931 Cervonic Acid, C22:6 N-3 + 0.0055 (4Z,7Z,10Z,13Z,16Z)-Docosa-4,7,10,13,16-Pentaenoic Acid + 0.0089 Dihomo-Gamma-Linolenate + 0.0174 Omega-3-Arachidonic Acid + 0.0005 (9E)-Octadecenoic Acid + 0.0005 Dodecanoic Acid + 0.0055 Tetradecanoic Acid + 0.0005 9E-Tetradecenoic Acid (N-C14:1) + 0.0337 Hexadecanoate (N-C16:0) + 0.0058 Hexadecenoate (N-C16:1) + 0.4731 Octadecanoate (N-C18:0) + 0.0323 Octadecenoate (N-C18:1) + 0.0177 Linoleate + 0.0005 Linoelaidic Acid (All Trans C18:2) + 0.0005 Pentadecanoic Acid + 0.0005 Margaric Acid + 0.0131 Vaccenic Acid + 0.0011 Gamma-Linolenate + 0.0035 Alpha-Linolenate + 0.0025 Stearidonic Acid C18:4, N-3 + 0.0286 Timnodonic Acid C20:5, N-3 + 0.0005 Lignocerate + 0.0005 Nervonic Acid + 0.0005 9Z,12Z,15Z,18Z-Tetracosatetraenoic Acid + 0.0005 6Z,9Z,12Z,15Z,18Z-Tetracosapentaenoic Acid + 0.0005 9Z,12Z,15Z,18Z,21Z-Tetracosapentaenoic Acid + 0.0005 6Z,9Z,12Z,15Z,18Z,21Z-Tetracosahexaenoic Acid + 0.0005 Cerotic Acid + 0.0005 Docosanoic Acid + 0.0005 11-Cis-Eicosenoate + 0.0005 13-Docosenoate + 0.0005 Tridecanoic Acid + 0.0005 7Z-Tetradecenoic Acid + 0.0005 5Z-Tetradecenoic Acid + 0.0005 7Z-Hexadecenoic Acid + 0.0005 10Z-Heptadecenoic Acid + 0.0005 9Z-Heptadecenoic Acid + 0.0005 13Z-Octadecenoic Acid + 0.0005 7Z-Octadecenoic Acid + 0.0005 Nonadecanoic Acid + 0.0005 13Z-Eicosenoic Acid + 0.0005 9Z-Eicosenoic Acid + 0.0005 8Z,11Z-Eicosadienoic Acid + 0.0005 5Z,8Z,11Z-Eicosatrienoic Acid + 0.0005 Heneicosanoic Acid + 0.0005 11Z-Docosenoic Acid + 0.0005 Tricosanoic Acid + 0.0005 17Z-Hexacosenoic Acid + 0.0005 11Z,14Z,17Z-Eicosatrienoic Acid + 0.0005 13Z,16Z,19Z-Docosatrienoic Acid + 0.0005 10Z,13Z,16Z,19Z-Docosatetraenoic Acid + 0.0005 12Z,15Z,18Z,21Z-Tetracosatetraenoic Acid + 0.0005 11Z,14Z-Eicosadienoic Acid + 0.0005 13Z,16Z-Docosadienoic Acid + 0.0005 10Z,13Z,16Z-Docosatriynoic Acid | cytosol | 3.2.1.46 | - | 16137923
HMR_0691 | Fatty-Acid-Ld-Pi-Pool → 0.0031 Adrenic Acid + 0.2118 Arachidonate + 0.0005 Arachidic Acid + 0.0101 Docosapentaenoic Acid + 0.0269 Cervonic Acid, C22:6 N-3 + 0.0124 (4Z,7Z,10Z,13Z,16Z)-Docosa-4,7,10,13,16-Pentaenoic Acid + 0.0228 Dihomo-Gamma-Linolenate + 0.0179 Omega-3-Arachidonic Acid + 0.0005 (9E)-Octadecenoic Acid + 0.0005 Dodecanoic Acid + 0.0056 Tetradecanoic Acid + 0.0005 9E-Tetradecenoic Acid (N-C14:1) + 0.0678 Hexadecanoate (N-C16:0) + 0.0053 Hexadecenoate (N-C16:1) + 0.3553 Octadecanoate (N-C18:0) + 0.136 Octadecenoate (N-C18:1) + 0.0678 Linoleate + 0.0005 Linoelaidic Acid (All Trans C18:2) + 0.0005 Pentadecanoic Acid + 0.0005 Margaric Acid + 0.0266 Vaccenic Acid + 0.0012 Gamma-Linolenate + 0.0019 Alpha-Linolenate + 0.0027 Stearidonic Acid C18:4, N-3 + 0.0043 Timnodonic Acid C20:5, N-3 + 0.0005 Lignocerate + 0.0005 Nervonic Acid + 0.0005 9Z,12Z,15Z,18Z-Tetracosatetraenoic Acid + 0.0005 6Z,9Z,12Z,15Z,18Z-Tetracosapentaenoic Acid + 0.0005 9Z,12Z,15Z,18Z,21Z-Tetracosapentaenoic Acid + 0.0005 6Z,9Z,12Z,15Z,18Z,21Z-Tetracosahexaenoic Acid + 0.0005 Cerotic Acid + 0.0005 Docosanoic Acid + 0.0005 11-Cis-Eicosenoate + 0.0005 13-Docosenoate + 0.0005 Tridecanoic Acid + 0.0005 7Z-Tetradecenoic Acid + 0.0005 5Z-Tetradecenoic Acid + 0.0005 7Z-Hexadecenoic Acid + 0.0005 10Z-Heptadecenoic Acid + 0.0005 9Z-Heptadecenoic Acid + 0.0005 13Z-Octadecenoic Acid + 0.0005 7Z-Octadecenoic Acid + 0.0005 Nonadecanoic Acid + 0.0005 13Z-Eicosenoic Acid + 0.0005 9Z-Eicosenoic Acid + 0.0005 8Z,11Z-Eicosadienoic Acid + 0.0005 5Z,8Z,11Z-Eicosatrienoic Acid + 0.0005 Heneicosanoic Acid + 0.0005 11Z-Docosenoic Acid + 0.0005 Tricosanoic Acid + 0.0005 17Z-Hexacosenoic Acid + 0.0005 11Z,14Z,17Z-Eicosatrienoic Acid + 0.0005 13Z,16Z,19Z-Docosatrienoic Acid + 0.0005 10Z,13Z,16Z,19Z-Docosatetraenoic Acid + 0.0005 12Z,15Z,18Z,21Z-Tetracosatetraenoic Acid + 0.0005 11Z,14Z-Eicosadienoic Acid + 0.0005 13Z,16Z-Docosadienoic Acid + 0.0005 10Z,13Z,16Z-Docosatriynoic Acid | cytosol | 3.1.6.2 | - | 16137923
HMR_1185 | CoA + 4(R)-Hydroxy-Dodec-6Z-Enoate → Oxygen + H+ + Trans-Dodec-2-Enoyl Coenzyme A | mitochondrion | 1.14.14.1 | - | -
HMR_1227 | CoA + 4(S)-Hydroxy-Dodec-6Z-Enoate → Oxygen + H+ + Trans-Dodec-2-Enoyl Coenzyme A | mitochondrion | - | - | -
HMR_5233 | HDL-Remnant (High-Density Lipoprotein) → 20 Cholesterol + 75 Sphingomyelin + 2 Apoa1 + 160 Cholesterol Ester + 90 Phosphatidylcholine + 25 Phosphatidylethanolamine + 30 Phosphatidylserine | lysosome | 2.3.1.26 | - | -
Protein Degradation | 133 H2O + 133 ATP + Apoa1 → 133 Orthophosphate + 23 L-Alanine + 30 L-Glutamate + 11 Glycine + 10 L-Proline + 133 ADP + 12 L-Threonine + 17 L-Arginine + 5 L-Asparagine + 16 L-Aspartate + 19 L-Glutamine + 6 L-Histidine + 41 L-Leucine + 22 L-Lysine + 4 L-Methionine + 8 L-Phenylalanine + 16 L-Serine + 5 L-Tryptophan + 7 L-Tyrosine + 15 L-Valine | lysosome | 2.3.1.85 | - | 17466261
HMR_5234 | 20 Cholesterol + 25 Phosphatidylethanolamine + 90 Phosphatidylcholine + 30 Phosphatidylserine + 2 Apoa1 + 160 Cholesterol Ester + 75 Sphingomyelin → HDL (High-Density Lipoprotein) | endoplasmic reticulum | 2.3.1.26 | - | -
HMR_5238 | LDL-Remnant (Low-Density Lipoprotein) → 680 Cholesterol + 160 Sphingomyelin + ApoB100 + 1515 Cholesterol Ester + 110 Cytidine-5'-Diphosphate-Diacylglycerol + 425 Phosphatidylcholine + 30 Phosphatidylethanolamine + 25 1-Acyl-Sn-Glycero-3-Phosphocholine | lysosome | 3.1.1.13 | - | -
Protein Degradation | 2280 H2O + 2280 ATP + ApoB100 → 2280 Orthophosphate + 275 L-Alanine + 298 L-Glutamate + 207 Glycine + 171 L-Proline + 285 L-Isoleucine + 2280 ADP + 300 L-Threonine + 150 L-Arginine + 247 L-Asparagine + 233 L-Aspartate + 25 L-Cysteine + 230 L-Glutamine + 115 L-Histidine + 533 L-Leucine + 357 L-Lysine + 79 L-Methionine + 224 L-Phenylalanine + 392 L-Serine + 37 L-Tryptophan + 151 L-Tyrosine + 252 L-Valine | lysosome | 2.3.1.85 | - | 17466261
HMR_5239 | 680 Cholesterol + 30 Phosphatidylethanolamine + 425 Phosphatidylcholine + ApoB100 + 1515 Cholesterol Ester + 25 1-Acyl-Sn-Glycero-3-Phosphocholine + 110 Cytidine-5'-Diphosphate-Diacylglycerol + 160 Sphingomyelin → LDL (Low-Density Lipoprotein) | endoplasmic reticulum | 3.1.1.13 | - | -
HMR_5243 | VLDL-Remnant (Very Low-Density Lipoprotein) → 500 Cholesterol + 755 Sphingomyelin + ApoB100 + 7 ApoE + 1645 Cholesterol Ester + 2165 Phosphatidylcholine + 185 Phosphatidylethanolamine + 165 1-Acyl-Sn-Glycero-3-Phosphocholine + 1-Phosphatidyl-1D-Myo-Inositol | lysosome | 3.1.1.13 | - | -
Protein Degradation | 158 H2O + 158 ATP + ApoE → 158 Orthophosphate + 39 L-Alanine + 40 L-Glutamate + 18 Glycine + 8 L-Proline + 2 L-Isoleucine + 158 ADP + 12 L-Threonine + 34 L-Arginine + L-Asparagine + 11 L-Aspartate + 2 L-Cysteine + 32 L-Glutamine + 2 L-Histidine + 41 L-Leucine + 13 L-Lysine + 8 L-Methionine + 4 L-Phenylalanine + 14 L-Serine + 8 L-Tryptophan + 4 L-Tyrosine + 24 L-Valine | lysosome | - | - | 17466261
HMR_5244 | 500 Cholesterol + 185 Phosphatidylethanolamine + 2165 Phosphatidylcholine + 1-Phosphatidyl-1D-Myo-Inositol + ApoB100 + 7 ApoE + 1645 Cholesterol Ester + 165 1-Acyl-Sn-Glycero-3-Phosphocholine + 10385 Triacylglycerol-Ld-Pool + 755 Sphingomyelin → VLDL (Very Low-Density Lipoprotein) | endoplasmic reticulum | 3.1.1.13 | - | -
HMR_5247 | Chylomicron-Remnant [lysosome] → 2 Cholesterol [lysosome] + Sphingomyelin [cytosol] + ApoE [lysosome] + 3 Cholesterol Ester [lysosome] + Phosphatidylcholine [lysosome] + Phosphatidylethanolamine [lysosome] + Phosphatidylserine [lysosome] + 1-Acyl-Sn-Glycero-3-Phosphocholine [lysosome] + 1-Phosphatidyl-1D-Myo-Inositol [lysosome] + 90 Triacylglycerol-Ld-Pool [lysosome] + ApoB48 [lysosome] | several | 3.1.1.13 | - | -
HMR_5257 | Fatty-Acid-Ld-Pc-Pool → 0.0709 Arachidonate + 0.2781 Hexadecanoate (N-C16:0) + 0.0026 Stearidonic Acid C18:4, N-3 + 0.2479 Linoleate + 0.0105 Hexadecenoate (N-C16:1) + 0.1143 Octadecenoate (N-C18:1) + 0.0047 Alpha-Linolenate + 0.0036 Gamma-Linolenate + 0.0228 Dihomo-Gamma-Linolenate + 0.0109 Timnodonic Acid C20:5, N-3 + 0.0005 6Z,9Z,12Z,15Z,18Z,21Z-Tetracosahexaenoic Acid + 0.0005 6Z,9Z,12Z,15Z,18Z-Tetracosapentaenoic Acid + 0.0005 Docosanoic Acid + 0.0005 Dodecanoic Acid + 0.0005 Tridecanoic Acid + 0.0054 Tetradecanoic Acid + 0.0005 5Z-Tetradecenoic Acid + 0.0005 9E-Tetradecenoic Acid (N-C14:1) + 0.0005 7Z-Tetradecenoic Acid + 0.0005 Pentadecanoic Acid + 0.0005 7Z-Hexadecenoic Acid + 0.0005 Margaric Acid + 0.0005 10Z-Heptadecenoic Acid + 0.0005 9Z-Heptadecenoic Acid + 0.0005 (9E)-Octadecenoic Acid + 0.0005 13Z-Octadecenoic Acid + 0.0271 Vaccenic Acid + 0.0005 Linoelaidic Acid (All Trans C18:2) + 0.0005 Nonadecanoic Acid + 0.0005 Arachidic Acid + 0.0005 11-Cis-Eicosenoate + 0.0005 13Z-Eicosenoic Acid + 0.0005 9Z-Eicosenoic Acid + 0.0005 8Z,11Z-Eicosadienoic Acid + 0.0005 5Z,8Z,11Z-Eicosatrienoic Acid + 0.0005 Heneicosanoic Acid + 0.0005 13-Docosenoate + 0.0005 11Z-Docosenoic Acid + 0.0005 Tricosanoic Acid + 0.0005 Lignocerate + 0.0005 Nervonic Acid + 0.0005 Cerotic Acid + 0.0005 17Z-Hexacosenoic Acid + 0.0178 Omega-3-Arachidonic Acid + 0.0056 Docosapentaenoic Acid + 0.0005 9Z,12Z,15Z,18Z,21Z-Tetracosapentaenoic Acid + 0.0252 Cervonic Acid, C22:6 N-3 + 0.0005 11Z,14Z,17Z-Eicosatrienoic Acid + 0.0005 13Z,16Z,19Z-Docosatrienoic Acid + 0.0011 Adrenic Acid + 0.0005 9Z,12Z,15Z,18Z-Tetracosatetraenoic Acid + 0.0039 (4Z,7Z,10Z,13Z,16Z)-Docosa-4,7,10,13,16-Pentaenoic Acid + 0.0005 11Z,14Z-Eicosadienoic Acid + 0.0005 13Z,16Z-Docosadienoic Acid + 0.0005 7Z-Octadecenoic Acid + 0.0005 10Z,13Z,16Z,19Z-Docosatetraenoic Acid + 0.0005 12Z,15Z,18Z,21Z-Tetracosatetraenoic Acid + 0.0005 10Z,13Z,16Z-Docosatriynoic Acid + 0.1271 Octadecanoate (N-C18:0) | endoplasmic reticulum | 3.1.1.13 | - | 16137923
HMR_9022 | Tag-Extraction → 0.5 Triglyceride + 0.5 Tags-Chylomicron-Pool | extracellular space | - | - | -
HMR_9725 | NADP+ [cytosol] + NADPH [nucleus] ⇌ NADPH [cytosol] + NADP+ [nucleus] | several | - | - | -
Vitamina (from HMR) | 11-Cis-Retinol [cytosol] + 9-Cis-Retinol [cytosol] + 4-Oh-13-Cis-Retinal [cytosol] + 4-Oh-13-Cis-Retinal [endoplasmic reticulum] + 4-Oh-Retinal [cytosol] + 4-Oh-Retinal [endoplasmic reticulum] + 4-Hydroxyvitamin A1 [cytosol] + 4-Hydroxyvitamin A1 [endoplasmic reticulum] + 18-Hydroxy-All-Trans-Retinoate [cytosol] + 18-Hydroxy-All-Trans-Retinoate [endoplasmic reticulum] + N-Retinylidene-N-Retinylethanolamine [cytosol] + 4-Oxo-9-Cis-Retinoyl-Beta-Glucuronide [cytosol] + 4-Oxo-9-Cis-Retinoyl-Beta-Glucuronide [endoplasmic reticulum] + 5,8-Epoxy-13-Cis-Retinoate [cytosol] + 4-Oxoretinol [cytosol] + 4-Oxo-9-Cis-Retinal [cytosol] + 4-Oxo-9-Cis-Retinal [endoplasmic reticulum] + 4-Oxo-13-Cis-Retinoate [endoplasmic reticulum] + 4-Oxo-All-Trans-Retinoate [cytosol] + 4-Oxo-All-Trans-Retinoate [endoplasmic reticulum] → Vitamin A Derivatives [cytosol] | several | 2.4.1.83 | - | -
Cofactors_Vitamins | NADPH [cytosol] + NADH [cytosol] + CoA [cytosol] + Riboflavin [cytosol] + L-Carnitine [cytosol] + Biotin [cytosol] + Adenosylcobalamin [mitochondrion] + Ubiquinol-10 [mitochondrion] + FADH2 [cytosol] + 5,6,7,8-Tetrahydrobiopterin [cytosol] + 5,6,7,8-Tetrahydrofolate [cytosol] + Cytochrome-C [mitochondrion] + Protein N6-(Lipoyl)Lysine [cytosol] + 0.1 Vitamin A Derivatives [cytosol] + 0.1 Vitamin D Derivatives [cytosol] + 0.1 Vitamin E Derivatives [cytosol] → Cofactors And Vitamins [cytosol] | several | 2.4.1.131 | - | -
Vitamind (from HMR) | 25-Hydroxyvitamin D3-26,23-Lactone [cytosol] + 25-Hydroxyvitamin D3-26,23-Lactone [mitochondrion] + 24-Oxo-1Alpha,23,25-Trihydroxyvitamin D3 [cytosol] + 24-Oxo-1Alpha,23,25-Trihydroxyvitamin D3 [mitochondrion] → Vitamin D Derivatives [cytosol] | several | - | - | -
Vitamine (from HMR) | 3'-Carboxy-Alpha-Chromanol + Gama-Cehc-Glucuronide → Vitamin E Derivatives | cytosol | 2.4.1.258 | - | -
Xenobiotics (from HMR) | 4,5-Dihydro-4-Hydroxy-5-S-Glutathionyl-Benzo[A]Pyrene + 7,8-Dihydro-7-Hydroxy-8-S-Glutathionyl-Benzo[A]Pyrene + Benzo[A]Pyrene-7,8-Dihydrodiol-9,10-Oxide + 9-Hydroxybenzo[A]Pyrene-4,5-Oxide + (1R)-Hydroxy-(2R)-Glutathionyl-1,2-Dihydronaphthalene + 1,2-Naphthoquinone + 1,2-Dihydroxy-3,4-Epoxy-1,2,3,4-Tetrahydronaphthalene + 1,4-Naphthoquinone + (1S)-Hydroxy-(2S)-Glutathionyl-1,2-Dihydronaphthalene + Aflatoxin Q1 + Aflatoxin-M1-8,9-Epoxide + Aflatoxin B1-Endo-8,9-Epoxide + Aflatoxin B1Exo-8,9-Epoxide-Gsh + 6-[2,3-Dihydroxy-1-(Hydroxymethyl)Propyl]-1,2-Dihydro-7-Hydroxy-9-Methoxy-Cyclopenta[C][1]Benzopyran-3,4-Dione + S-(1,2-Dichlorovinyl)Glutathione + Hydrochloric Acid + Dichloroacetate + Trichloroethanol Glucuronide + 3,4-Dihydro-3-Hydroxy-4-S-Glutathionyl Bromobenzene + 4-Bromo-3,5-Cyclohexadiene-1,2-Dione + 2-Bromophenol + 2,3-Dihydro-2-S-Glutathionyl-3-Hydroxy Bromobenzene + (1Aalpha,2Beta,3Alpha,11Calpha)-1A,2,3,11C-Tetrahydro-6,11-Dimethylbenzo[6,7]Phenanthro[3,4-B]Oxirene-2,3-Diol + 7-Hydroxymethyl-12-Methylbenz[A]Anthracene Sulfate + Trans-5,6-Dihydro-5,6-Dihydroxy-7,12-Dimethylbenz[A]Anthracene + 4-(Methylnitrosamino)-1-(1-Oxido-3-Pyridinyl)-1-Butanone + 4-(Methylnitrosamino)-1-(3-Pyridyl)-1-Butanol Glucuronide + Nnal-N-Glucuronide + 4-(Methylnitrosamino)-1-(3-Pyridyl-N-Oxide)-1-Butanol + Nitrogen + 3-Succinoylpyridine + N-Nitrosomethanamine + Gamma-Hydroxy-3-Pyridinebutanoate + 1-Nitro-5-Hydroxy-6-Glutathionyl-5,6-Dihydronaphthalene + 1-Nitro-5-Glutathionyl-6-Hydroxy-5,6-Dihydronaphthalene + 1-Nitro-5,6-Dihydroxy-Dihydronaphthalene + 1-Nitro-7-Hydroxy-8-Glutathionyl-7,8-Dihydronaphthalene + 1-Nitro-7-Glutathionyl-8-Hydroxy-7,8-Dihydronaphthalene + 1-Naphthylamine + S-(2,2-Dichloro-1-Hydroxy)Ethyl Glutathione + 2,2-Dichloro-1,1-Ethanediol + 2 Hydrobromic Acid + S-(2-Hydroxyethyl)Glutathione → | cytosol | 2.4.1.259 | - | -
Arachidonates | 12R-Hydroperoxyeicosatetraenoate [cytosol] + 15-Dehydro-Prostaglandin E1 [cytosol] + 12 Hydroxy Arachidonic Acid [endoplasmic reticulum] + W-Hydroxyl Arachidonic Acid [endoplasmic reticulum] + 18 Hydroxy Arachidonic Acid [endoplasmic reticulum] + Prostaglandin E2 [endoplasmic reticulum] + 13-Cis-Retinoyl Glucuronide [endoplasmic reticulum] + W-Hydroxyl Arachidonic Acid [cytosol] + Malonic Dialdehyde [cytosol] + (12S)-12-hydroxyheptadeca-5,8,10-trienoic acid (12S-HHT) [cytosol] + 12-Oxo-C-Ltb3 [endoplasmic reticulum] + 10,11-Dihydro-12R-Hydroxy-Leukotriene C4 [cytosol] + 10,11-Dihydro-12R-Hydroxy-Leukotriene C4 [mitochondrion] + 10,11-Dihydro-12R-Hydroxy-Leukotriene C4 [peroxisome] + 15-Epi-Lipoxin A4 [cytosol] + 15-Epi-Lipoxin A4 [endoplasmic reticulum] + 15-Epi-Lipoxin A4 [peroxisome] + 15-Epi-Lipoxin B4 [cytosol] + 15-Epi-Lipoxin B4 [endoplasmic reticulum] + 15-Epi-Lipoxin B4 [peroxisome] + 12-Hydroperoxyeicosatetraenoate Glyceryl Ester [cytosol] + Prostaglandin Pge2 1-Glyceryl Ester [cytosol] + Prostaglandin Pge2 3-Glyceryl Ester [cytosol] + Prostaglandin Pgb2 Glyceryl Ester [cytosol] + Prostaglandin J2 [endoplasmic reticulum] + N-Acetyl-Leukotriene E4 [cytosol] + N-Acetyl-Leukotriene E4 [nucleus] + 11Beta-Hydroxyandrost-4-Ene-3,17-Dione [cytosol] + 11Beta-Hydroxyandrost-4-Ene-3,17-Dione [mitochondrion] + 11Beta-Hydroxyandrost-4-Ene-3,17-Dione [endoplasmic reticulum] + 6-Oxo-Prostaglandin F1Alpha [endoplasmic reticulum] + 20-Trihydroxy-Leukotriene-B4 [cytosol] + 12,20-Dioxo-Leukotriene B4 [cytosol] + Lipoxin B4 [endoplasmic reticulum] + Lipoxin B4 [peroxisome] + Lipoxin A4 [endoplasmic reticulum] + Lipoxin A4 [peroxisome] + 12-Hydroxy-13-O-D-Glucuronoside-Octadec-9Z-Enoate [cytosol] + 12-Hydroxy-13-O-D-Glucuronoside-Octadec-9Z-Enoate [endoplasmic reticulum] + 12-O-D-Glucuronoside-13-Hydroxyoctadec-9Z-Enoate [cytosol] + 12-O-D-Glucuronoside-13-Hydroxyoctadec-9Z-Enoate [endoplasmic reticulum] + 10-Hydroxy-Octadec-12Z-Enoate-9-Beta-D-Glucuronide [cytosol] + 10-Hydroxy-Octadec-12Z-Enoate-9-Beta-D-Glucuronide [endoplasmic reticulum] + 5,6-Epoxy-8,11,14-eicosatrienoic Acid [endoplasmic reticulum] + 8,9-Epoxyeicosatrienoic Acid [endoplasmic reticulum] + 14,15-Epoxy-5,8,11-Eicosatrienoic Acid [endoplasmic reticulum] + 6-Trans-Leukotriene B4 (5S,12R-Dihydroxy-6E,8E,10E,14Z-Eicosatetraenoic Acid) [cytosol] + 6E-12-Epi-Leukotriene B4 (5S,12S-Dihydroxy-6E,8E,10E,14Z-Eicosatetraenoic Acid) [mitochondrion] + 6E-12-Epi-Leukotriene B4 (5S,12S-Dihydroxy-6E,8E,10E,14Z-Eicosatetraenoic Acid) [peroxisome] + 6,7-Dihydro-Leukotriene B4 [cytosol] + 6,7-Dihydro-Leukotriene B4 [endoplasmic reticulum] + 5-Oxo-12(R)-Hydroxy-Eicosa-8E,10E,14Z-Trienoyl Coenzyme A [cytosol] + 5-Oxo-12(R)-Hydroxy-Eicosa-8E,10E,14Z-Trienoyl Coenzyme A [endoplasmic reticulum] + 5-Oxo-12(S)-Hydroxy-Eicosa-8E,10E,14Z-Trienoyl Coenzyme A [cytosol] + 5-Oxo-12(S)-Hydroxy-Eicosa-8E,10E,14Z-Trienoyl Coenzyme A [endoplasmic reticulum] + 11-Hydroperoxyoctadeca-9,12-Dienoic Acid [cytosol] + 15-Deoxy-Pgd2 [cytosol] + 3(S),10(R)-Oh-Octadeca-6-Trans-4,12-Cis-Trienoate [mitochondrion] + 3(S),10(R)-Oh-Octadeca-6-Trans-4,12-Cis-Trienoate [peroxisome] + 11,15-Cyclo-8,12,14-Trihydroxy-(5Z,9E)-Eicosadienoic Acid [cytosol] + 20-Hydroxy-5S-Hydroxyeicosatetraenoic Acid [cytosol] + 5,15-Dihydroxyeicosatetraenoic Acid [cytosol] + 5-Hydroperoxy-Epa [nucleus] + 15(S)-(15R)-15-Hydroxyeicosa-5Z,8Z,11Z,13E,17Z-Pentaenoate [cytosol] + 5,12-Dihydroxy-6E-Ltb5 [cytosol] + Leukotriene D5 [cytosol] + Prostaglandin-E3 [nucleus] + 5(S),6(S)-Epoxy-15(R)-HEPE [nucleus] + 5,12,18R-TriHEPE [cytosol] + 15-Epi-Lipoxin B5 [cytosol] + 15-Epi-Lipoxin B5 [endoplasmic reticulum] + 15-Epi-Lipoxin B5 [peroxisome] + 15-Epi-Lipoxin A5 [cytosol] + 15-Epi-Lipoxin A5 [endoplasmic reticulum] + 15-Epi-Lipoxin A5 [peroxisome] + (+-)-5-Hydroxy-6E,8Z,11Z,14Z,17Z-Eicosapentaenoic Acid [peroxisome] + 18R-Hydroxy-5Z,8Z,11Z,14Z,16E-Eicosapentaenoic Acid [cytosol] + 20-Hydroxy-Leukotriene B5 [cytosol] + 20-Hydroxy-Leukotriene B5 [endoplasmic reticulum] + 5,12,20-Trihete [cytosol] + 20-Oh-Hepoxilin A3 [cytosol] + 20-Oh-Hepoxilin A3 [endoplasmic reticulum] + (5Z,9E,12S,14Z)-8,11,12-Trihydroxyicosa-5,9,14-Trienoic Acid (Trioxilin A3) [cytosol] + (5Z,9E,12S,14Z)-8,11,12-Trihydroxyicosa-5,9,14-Trienoic Acid (Trioxilin A3) [endoplasmic reticulum] + (5Z,9E,12S,14Z)-8,11,12-Trihydroxyicosa-5,9,14-Trienoic Acid (Trioxilin A3) [peroxisome] + Hepoxilin A3-C [cytosol] + Hepoxilin A3-C [peroxisome] + 5,8,10,14-Eicosatetraenoicacid (12,20-Dihete) [cytosol] + 5,8,10,14-Eicosatetraenoicacid (12,20-Dihete) [endoplasmic reticulum] + S-(Prostaglandin J2)-Glutathione [cytosol] + S-(11-Oh-9-Deoxy-Delta9,12-Prostaglandin D2)-Glutathione [cytosol] + S-(11-Hydroxy-9-Deoxy-Delta12-Prostaglandin D2)-Glutathione [cytosol] + S-(Prostaglandin A2)-Glutathione [cytosol] + S-(Prostaglandin A1)-Glutathione [cytosol] + Omega-Carboxy-Trinor-Leukotriene B4 [mitochondrion] + Omega-Carboxy-Trinor-Leukotriene B4 [peroxisome] + 15-Hydroxy-(8Z,11Z,13E)-Eicosatrienoate [cytosol] + 16,18-Oxo-18 Coenzyme A-Dinor-Lte4 [peroxisome] + 18-Carboxy-Dinor-Lte4 [peroxisome] + 13E-Tetranor-16-Carboxy-Lte4 [peroxisome] + 12-Oxo-10,11-Dihydro-20-Cooh-Ltb4 [cytosol] + 11-Dehydrothromboxane B2 [cytosol] + 7-HETE [cytosol] + 8-Hydroxy-5Z,9E,11Z,14Z-Eicosatetraenoic Acid [cytosol] + 9-Hydroxy-5Z,7E,11Z,14Z-Eicosatetraenoic Acid [cytosol] + 11-HETE [cytosol] + 13-Hydroxy-5Z,8Z,11Z,14Z-Eicosatetraenoate [cytosol] + 16R-Hydroxy-5Z,8Z,11Z,14Z-Eicosatetraenoic Acid [cytosol] + 17-Hydroxy-5Z,8Z,11Z,14Z-Eicosatetraenoic Acid [cytosol] + 18-Hydroxy-5Z,8Z,11Z,14Z-Eicosatetraenoic Acid [cytosol] + 19S-Hydroxy-5Z,8Z,11Z,14Z-Eicosatetraenoic Acid [cytosol] + 5,6-Dihydroxy-8Z,11Z,14Z-Eicosatrienoic Acid [cytosol] + 8,9-Dihydroxy-5Z,11Z,14Z-Eicosatrienoic Acid [cytosol] + 11,12-Dihydroxy-5Z,8Z,14Z-Eicosatrienoic Acid [cytosol] + 14,15-Dihydroxy-5Z,8Z,11Z-Eicosatrienoic Acid [cytosol] + 11,12,15-Trihydroxyeicosatrienoic Acid [cytosol] + 11,14,15-Trihydroxy-5Z,8Z,12E-Eicosatrienoic Acid [cytosol] + Lipoxin A4 [nucleus] + 12-Oxo-5Z,8Z,10E,14Z-Eicosatetraenoic Acid [cytosol] + 10,11S,12R-Trihydroxy-5Z,8Z,14Z-Eicosatrienoic Acid [cytosol] + 8S-Hydroxy-5Z,9E,11Z,14Z-Eicosatetraenoic Acid [cytosol] + (5Z,8Z,12E,14Z)-(11R)-Hydroperoxyeicosa-5,8,12,14-Tetraenoic Acid (11(R)-HPETE) [cytosol] + 5,6-Epoxy-(8Z)-Tetradecenoic Acid [cytosol] + 8,9-Epoxy-(5Z)-Tetradecenoic Acid [cytosol] + 11,12-Dihydroxy-5(E),7(E),9(E),14(Z)-Eicosatetraenoate [cytosol] + 12R-Hydroxy-5Z,8Z,12Z-Eicosatrienoic Acid [cytosol] + 11-Trans-Leukotriene E4 [cytosol] + 5S,12S-Dihydroxy-6Z,8E,10E,14Z-Eicosatetraenoic Acid [cytosol] + 13,14-Dihydro-Lipoxin A4 [cytosol] + 12-Oxo-10,11-Dihydro-20-Cooh-Ltb4 [endoplasmic reticulum] + 6-Trans-Leukotriene B4 (5S,12R-Dihydroxy-6E,8E,10E,14Z-Eicosatetraenoic Acid) [peroxisome] + 6,7-Dihydro-Leukotriene B4 [mitochondrion] + 6,7-Dihydro-Leukotriene B4 [peroxisome] + 6E-12-Epi-Leukotriene B4 (5S,12S-Dihydroxy-6E,8E,10E,14Z-Eicosatetraenoic Acid) [cytosol] + 6,7-Dihydro-12-Epi-Leukotriene B4 [cytosol] + 6,7-Dihydro-12-Epi-Leukotriene B4 [mitochondrion] + 6,7-Dihydro-12-Epi-Leukotriene B4 [peroxisome] + 18-Carboxy Dinor Leukotriene B4 [mitochondrion] + 6-Keto-Prostaglandin E1 [cytosol] + 9S,11R-Dihydroxy-15-Oxo-5Z,13E-Prostadienoic Acid [cytosol] + 11,15-Dioxo-9S-Hydroxy-5Z-Prostenoic Acid [cytosol] + 9S-Hydroxy-11-Oxo-5Z,12E,14E-Prostatrienoic Acid [cytosol] + 15-Oxo-Prostaglandin E2-Glyceryl Ester [cytosol] + 11-Oxo-5Z,9,12E,14E-Prostatetraenoic Acid [cytosol] + Prostaglandin H1 [endoplasmic reticulum] + (9Z,11E)-(13S)-13-Hydroxyoctadeca-9,11-Dienoic Acid [cytosol] + 6-Trans-Leukotriene B4 (5S,12R-Dihydroxy-6E,8E,10E,14Z-Eicosatetraenoic Acid) [mitochondrion] → | several | 2.4.1.260 | - | -
Steroids (from HMR) | Quinoline-4,8-Diol [cytosol] + 4,6-Dihydroxyquinoline [cytosol] + W Hydroxy Testosterone [endoplasmic reticulum] + 3-Monoiodo-L-Thyronine [endoplasmic reticulum] + 2-Hydroxy-3-Methoxy-17Beta-Estradiol [cytosol] + 4-Methoxy-17Beta-Estradiol [cytosol] + 4-Methoxyestrone [cytosol] + 2-Methoxyestrone [cytosol] + 2-Methoxyestrone [endoplasmic reticulum] + 2-Hydroxy-3-Methoxyestrone [cytosol] + 2-Hydroxy-17Beta-Estradiol-4-S-Glutathione [cytosol] + 2-Hydroxy-17Beta-Estradiol-4-S-Glutathione [mitochondrion] + 2-Hydroxy-17Beta-Estradiol-4-S-Glutathione [endoplasmic reticulum] + 2-Hydroxy-17Beta-Estradiol-4-S-Glutathione [peroxisome] + 2-Hydroxyestrone-1-S-Glutathione [cytosol] + 2-Hydroxyestrone-1-S-Glutathione [mitochondrion] + 2-Hydroxyestrone-1-S-Glutathione [endoplasmic reticulum] + 2-Hydroxyestrone-1-S-Glutathione [peroxisome] + 4-Hydroxy-17Beta-Estradiol-2-S-Glutathione [cytosol] + 4-Hydroxy-17Beta-Estradiol-2-S-Glutathione [mitochondrion] + 4-Hydroxy-17Beta-Estradiol-2-S-Glutathione [endoplasmic reticulum] + 4-Hydroxy-17Beta-Estradiol-2-S-Glutathione [peroxisome] + 4-Hydroxyestrone-2-S-Glutathione [cytosol] + 4-Hydroxyestrone-2-S-Glutathione [mitochondrion] + 4-Hydroxyestrone-2-S-Glutathione [endoplasmic reticulum] + 4-Hydroxyestrone-2-S-Glutathione [peroxisome] + 3-O-Methyldopa [cytosol] + 4,6,7-Trihydroxy-1,2,3,4-Tetrahydroisoquinoline [cytosol] + 21-Hydroxyallopregnanolone [cytosol] + 27Alpha-Hydroxy-7-Dehydrocholesterol [cytosol] + 16Alpha-Hydroxyestrone [cytosol] + 16Alpha-Hydroxyestrone [endoplasmic reticulum] + 2-Hydroxy-17Beta-Estradiol-1-S-Glutathione [cytosol] + 2-Hydroxy-17Beta-Estradiol-1-S-Glutathione [mitochondrion] + 2-Hydroxy-17Beta-Estradiol-1-S-Glutathione [endoplasmic reticulum] + 2-Hydroxy-17Beta-Estradiol-1-S-Glutathione [peroxisome] + 2-Hydroxyestrone-4-S-Glutathione [cytosol] + 2-Hydroxyestrone-4-S-Glutathione [mitochondrion] + 2-Hydroxyestrone-4-S-Glutathione [endoplasmic reticulum] + 2-Hydroxyestrone-4-S-Glutathione [peroxisome] + 2-Methoxyestradiol-17Beta [cytosol] + 4-(2-Amino-3-Hydroxyphenyl)-4-Oxobutanoic Acid O-Glucoside [cytosol] + 3Alpha,7Alpha,12Alpha,25-Tetrahydroxy-5Beta-Cholestane-24-One [endoplasmic reticulum] + 2-Hydroxyestradiol [endoplasmic reticulum] + 4-Hydroxy-2-Nonenal [cytosol] + 3Alpha-Hydroxy-5Alpha-Pregnan-20-One [cytosol] + Estrone-2,3-Semiquinone [endoplasmic reticulum] + Estrone-3,4-Semiquinone [endoplasmic reticulum] + 2-Hydroxyestradiol [lysosome] + 4-(Methylnitrosamino)-1-(1-Oxido-3-Pyridinyl)-1-Butanone [cytosol] + Methaneselenol [cytosol] → | several | 2.4.1.261 | - | -
Others (from HMR) | 3,4-Dihydroxymandelate [cytosol] + 5-Methoxyindoleacetate [cytosol] + 5-Guanidino-2-Oxopentanoic Acid [peroxisome] + 5-Amino-2-Oxopentanoic Acid [peroxisome] + Imidazol-4-Ylacetate [mitochondrion] + 1D-Myo-Inositol 3,4,5,6-Tetrakisphosphate [cytosol] + 4-Acetamidobutanoate [cytosol] + Peptide Sans Lysine [endoplasmic reticulum] + 6-Pyruvoyl-5,6,7,8-Tetrahydropterin [nucleus] + Selenohomocysteine [cytosol] + Dtdp-L-Rhamnose [cytosol] + Uridine-5'-Diphosphate-Alpha-D-Xylose [Golgi apparatus] + Mito-ACP [mitochondrion] + Spermidine Dialdehyde [cytosol] + Spermidine Dialdehyde [extracellular space] + Spermidine Dialdehyde [peroxisome] + Spermine Dialdehyde [cytosol] + Spermine Dialdehyde [peroxisome] + 3,5,3,5-Tetraiodo-L-Thyronine-Beta-D-Glucuronoside [cytosol] + 3,5,3,5-Tetraiodo-L-Thyronine-Beta-D-Glucuronoside [endoplasmic reticulum] + 3,3,5-Triiodo-L-Thyronine-Beta-D-Glucuronoside [cytosol] + 3,3,5-Triiodo-L-Thyronine-Beta-D-Glucuronoside [endoplasmic reticulum] + Acetamidopropanal [cytosol] + Acetamidopropanal [peroxisome] + 7Alpha-Hydroxy-3-Oxo-4-Cholestenoic Acid Anion [mitochondrion] + Taurodeoxycholic Acid [cytosol] + Taurodeoxycholic Acid [peroxisome] + 1,2-Dehydrosalsolinol [cytosol] + 3,5-Dihydroxy-3,4-Dihydro-1,4-Benzothiazine [cytosol] + Methyl Indole-3-Acetate [cytosol] + N-Acetyl-5-Methoxykynuramine [cytosol] + Nitryl Chloride [cytosol] + 5-S-Glutathionyl-Aminochrome Reduced [cytosol] + Peroxynitrite [cytosol] + 5,6-Indolequinone-2-Carboxylate [cytosol] + N,N-Dimethylindoliumolate [cytosol] + Azelaic Acid [cytosol] + 5,9,11-Trihydroxyprosta-6E,14Z-Dien-1-Oate [cytosol] + 5,9-Cyclo-6,8,12-Trihydroxy-(10E,14Z)-Eicosadienoic Acid [cytosol] + 9,11,15-Trihydroxyprosta-5Z,13E-Dien-1-Oate [cytosol] + S-[2-Carboxy-1-(1H-Imidazol-4-Yl)Ethyl]-3-Thiolactate [cytosol] + Selenomethionine Se-Oxide [cytosol] + Imidazol-4-Ylacetate [cytosol] + Adenosine 3,5-Bismonophosphate [lysosome] + Phytosphingosine [cytosol] + Gq1C [cytosol] + 7Alpha,25-Dihydroxycholest-4-En-3-One [endoplasmic reticulum] + 3-(Methylthio)Propionic Acid [cytosol] + (S)-Ureidoglycolate [cytosol] + 2-Acyl-Sn-Glycero-3-Phosphocholine [cytosol] + 1,2-D-Glucosyl-5-D-(Galactosyloxy)-L-Lysine-Procollagen [cytosol] + Adenylated Molybdopterin [cytosol] + Farnesal [cytosol] + 1-Alkenyl-2-Acylglycerol [cytosol] + 1-Pyrroline-2-Carboxylate [cytosol] → | several | 2.4.1.117 | - | -
Albumin Protein Assembly | 2436 H2O + 2436 ATP + 62 L-Glutamate + 36 L-Aspartate + 63 L-Alanine + 17 L-Asparagine + 35 L-Cysteine + 20 L-Glutamine + 13 Glycine + 28 L-Serine + 29 L-Threonine + 60 L-Lysine + 27 L-Arginine + 7 L-Methionine + 16 L-Histidine + 19 L-Tyrosine + 9 L-Isoleucine + 64 L-Leucine + 2 L-Tryptophan + 35 L-Phenylalanine + 24 L-Proline + 43 L-Valine → 1827 ADP + 1827 Orthophosphate + 609 AMP + 609 Diphosphate + Albumin | cytosol | - | ALB | 10049700, 10574970, 11389679, 11557028, 11564694, 12824232, 12930836, 14574404, 16288981, 911815
Protein Degradation | 304 H2O + 304 ATP + Albumin → 304 ADP + 304 Orthophosphate + 62 L-Glutamate + 36 L-Aspartate + 63 L-Alanine + 17 L-Asparagine + 35 L-Cysteine + 20 L-Glutamine + 13 Glycine + 28 L-Serine + 29 L-Threonine + 60 L-Lysine + 27 L-Arginine + 7 L-Methionine + 16 L-Histidine + 19 L-Tyrosine + 9 L-Isoleucine + 64 L-Leucine + 2 L-Tryptophan + 35 L-Phenylalanine + 24 L-Proline + 43 L-Valine | cytosol | - | - | 17466261
Serpin Peptidase Inhibitor, Clade A (Alpha-1 Antiproteinase, Antitrypsin), Member 3 Protein Assembly | 1692 H2O + 1692 ATP + 29 L-Glutamate + 25 L-Aspartate + 34 L-Alanine + 19 L-Asparagine + 3 L-Cysteine + 17 L-Glutamine + 16 Glycine + 30 L-Serine + 29 L-Threonine + 26 L-Lysine + 16 L-Arginine + 14 L-Methionine + 9 L-Histidine + 9 L-Tyrosine + 20 L-Isoleucine + 59 L-Leucine + 3 L-Tryptophan + 25 L-Phenylalanine + 16 L-Proline + 24 L-Valine → 1269 ADP + 1269 Orthophosphate + 423 AMP + 423 Diphosphate + Antichymotrypsin | cytosol | - | SERPINA3 | 10049700, 10574970, 11389679, 11557028, 11564694, 12824232, 12930836, 14574404, 16288981, 911815
Protein Degradation | 211 H2O + 211 ATP + Antichymotrypsin → 211 ADP + 211 Orthophosphate + 29 L-Glutamate + 25 L-Aspartate + 34 L-Alanine + 19 L-Asparagine + 3 L-Cysteine + 17 L-Glutamine + 16 Glycine + 30 L-Serine + 29 L-Threonine + 26 L-Lysine + 16 L-Arginine + 14 L-Methionine + 9 L-Histidine + 9 L-Tyrosine + 20 L-Isoleucine + 59 L-Leucine + 3 L-Tryptophan + 25 L-Phenylalanine + 16 L-Proline + 24 L-Valine | cytosol | - | - | 17466261
Serpin Peptidase Inhibitor, Clade A (Alpha-1 Antiproteinase, Antitrypsin), Member 1 Protein Assembly | 1672 H2O + 1672 ATP + 32 L-Glutamate + 24 L-Aspartate + 26 L-Alanine + 19 L-Asparagine + 3 L-Cysteine + 18 L-Glutamine + 24 Glycine + 25 L-Serine + 30 L-Threonine + 34 L-Lysine + 7 L-Arginine + 10 L-Methionine + 13 L-Histidine + 6 L-Tyrosine + 20 L-Isoleucine + 51 L-Leucine + 3 L-Tryptophan + 27 L-Phenylalanine + 19 L-Proline + 27 L-Valine → 1254 ADP + 1254 Orthophosphate + 418 AMP + 418 Diphosphate + Antitrypsin | cytosol | - | SERPINA1 | 10049700, 10574970, 11389679, 11557028, 11564694, 12824232, 12930836, 14574404, 16288981, 911815
Protein Degradation | 209 H2O + 209 ATP + Antitrypsin → 209 ADP + 209 Orthophosphate + 32 L-Glutamate + 24 L-Aspartate + 26 L-Alanine + 19 L-Asparagine + 3 L-Cysteine + 18 L-Glutamine + 24 Glycine + 25 L-Serine + 30 L-Threonine + 34 L-Lysine + 7 L-Arginine + 10 L-Methionine + 13 L-Histidine + 6 L-Tyrosine + 20 L-Isoleucine + 51 L-Leucine + 3 L-Tryptophan + 27 L-Phenylalanine + 19 L-Proline + 27 L-Valine | cytosol | - | - | 17466261
Apolipoprotein B Protein Assembly | 18244 H2O + 18244 ATP + 298 L-Glutamate + 233 L-Aspartate + 275 L-Alanine + 247 L-Asparagine + 25 L-Cysteine + 230 L-Glutamine + 207 Glycine + 392 L-Serine + 300 L-Threonine + 357 L-Lysine + 150 L-Arginine + 79 L-Methionine + 115 L-Histidine + 151 L-Tyrosine + 285 L-Isoleucine + 533 L-Leucine + 37 L-Tryptophan + 224 L-Phenylalanine + 171 L-Proline + 252 L-Valine → 13683 ADP + 13683 Orthophosphate + 4561 AMP + 4561 Diphosphate + ApoB100 | cytosol | - | APOB | 10049700, 10574970, 11389679, 11557028, 11564694, 12824232, 12930836, 14574404, 16288981, 911815
Protein Degradation | 2280 H2O + 2280 ATP + ApoB100 → 2280 ADP + 2280 Orthophosphate + 298 L-Glutamate + 233 L-Aspartate + 275 L-Alanine + 247 L-Asparagine + 25 L-Cysteine + 230 L-Glutamine + 207 Glycine + 392 L-Serine + 300 L-Threonine + 357 L-Lysine + 150 L-Arginine + 79 L-Methionine + 115 L-Histidine + 151 L-Tyrosine + 285 L-Isoleucine + 533 L-Leucine + 37 L-Tryptophan + 224 L-Phenylalanine + 171 L-Proline + 252 L-Valine | cytosol | 2.3.1.85 | - | 17466261
NADH Dehydrogenase (Ubiquinone) 1, AlphaBeta Subcomplex, 1 Protein Assembly | 496 H2O + 496 ATP + 5 L-Glutamate + 8 L-Aspartate + 11 L-Alanine + L-Asparagine + 2 L-Cysteine + 7 L-Glutamine + 6 Glycine + 8 L-Serine + 6 L-Threonine + 4 L-Lysine + 9 L-Arginine + 5 L-Methionine + L-Histidine + 4 L-Tyrosine + 4 L-Isoleucine + 20 L-Leucine + 3 L-Phenylalanine + 9 L-Proline + 11 L-Valine → 372 ADP + 372 Orthophosphate + 124 AMP + 124 Diphosphate + Apo-ACP | cytosol | - | NDUFAB1 | 10049700, 10574970, 11389679, 11557028, 11564694, 12824232, 12930836, 14574404, 16288981, 911815
Protein Degradation | 62 H2O + 62 ATP + Apo-ACP → 62 ADP + 62 Orthophosphate + 5 L-Glutamate + 8 L-Aspartate + 11 L-Alanine + L-Asparagine + 2 L-Cysteine + 7 L-Glutamine + 6 Glycine + 8 L-Serine + 6 L-Threonine + 4 L-Lysine + 9 L-Arginine + 5 L-Methionine + L-Histidine + 4 L-Tyrosine + 4 L-Isoleucine + 20 L-Leucine + 3 L-Phenylalanine + 9 L-Proline + 11 L-Valine | cytosol | - | - | 17466261
Apo-Cib Protein Assembly | 332 H2O + 332 ATP + 8 L-Glutamate + 4 L-Aspartate + 5 L-Alanine + L-Asparagine + 3 L-Glutamine + 3 Glycine + 9 L-Serine + 3 L-Threonine + 9 L-Lysine + 4 L-Arginine + 2 L-Methionine + 4 L-Isoleucine + 12 L-Leucine + L-Tryptophan + 4 L-Phenylalanine + 4 L-Proline + 7 L-Valine → 249 ADP + 249 Orthophosphate + 83 AMP + 83 Diphosphate + ApoC1 | cytosol | - | APOC1 | 10049700, 10574970, 11389679, 11557028, 11564694, 12824232, 12930836, 14574404, 16288981, 911815
Protein Degradation | 41 H2O + 41 ATP + ApoC1 → 41 ADP + 41 Orthophosphate + 8 L-Glutamate + 4 L-Aspartate + 5 L-Alanine + L-Asparagine + 3 L-Glutamine + 3 Glycine + 9 L-Serine + 3 L-Threonine + 9 L-Lysine + 4 L-Arginine + 2 L-Methionine + 4 L-Isoleucine + 12 L-Leucine + L-Tryptophan + 4 L-Phenylalanine + 4 L-Proline + 7 L-Valine | cytosol | 2.3.1.85 | - | 17466261

Subsystem: Exchange/demand reaction